MNXR137161: Gly-Try ABC transporters

Reaction: H(+) [side 1] + ADP [side 1] + Gly-Tyr [side 1] + phosphate [side 1] = ATP [side 1] + Gly-Tyr [side 2] + H2O [side 1]
Mass and charge balanced. Transport between compartments.
EC numbers: 3.A.1.5.-

The same reaction in each source database:
- ModelSEED rxn12851 (Gly-Try ABC transporters): H2O [inside] + ATP [inside] + Gly-Tyr [outside] = ADP [inside] + Phosphate [inside] + H+ [inside] + Gly-Tyr [inside]
